Lipoprotein biosynthesis (diacylglyceryl transfer) in Xanthomonas campestris pv. campestris (strain 8004)

Class: Protein modification

Member: Phosphatidylglycerol--prolipoprotein diacylglyceryl transferase, gene lgt (XC_3445), UniProt Q4UR34, EC 2.5.1.145
  L-cysteinyl-[prolipoprotein] + a 1,2-diacyl-sn-glycero-3-phospho-(1'-sn-glycerol) = an S-1,2-diacyl-sn-glyceryl-L-cysteinyl-[prolipoprotein] + sn-glycerol 1-phosphate + H(+) [RHEA:56712]
  Location: Cell inner membrane; Multi-pass membrane protein
  Function: Catalyzes the transfer of the diacylglyceryl group from phosphatidylglycerol to the sulfhydryl group of the N-terminal cysteine of a prolipoprotein, the first step in the formation of mature lipoproteins.
  Evidence for the pathway: by sequence model
